Lipoprotein biosynthesis (N-acyl transfer) in Geobacter metallireducens (strain ATCC 53774 / DSM 7210 / GS-15)

Class: Protein modification

Member: Apolipoprotein N-acyltransferase, gene lnt (Gmet_2367), UniProt Q39T32, EC 2.3.1.269
  N-terminal S-1,2-diacyl-sn-glyceryl-L-cysteinyl-[lipoprotein] + a glycerophospholipid = N-acyl-S-1,2-diacyl-sn-glyceryl-L-cysteinyl-[lipoprotein] + a 2-acyl-sn-glycero-3-phospholipid + H(+) [RHEA:48228]
  Location: Cell inner membrane; Multi-pass membrane protein
  Function: Catalyzes the phospholipid dependent N-acylation of the N-terminal cysteine of apolipoprotein, the last step in lipoprotein maturation.
  Evidence for the pathway: by sequence model
